Biosynthesis of allylmalonyl-CoA in Streptomyces tsukubensis

Organism: Streptomyces tsukubensis (NCBI taxon 83656)
Biosynthetic class: other
Locus: GU067679.1
Annotation: completeness unknown, quality questionable.

Compounds
- allylmalonyl-CoA: C27H42N7O19P3S, 893.1469 Da; SMILES CC(COP(O)(OP(O)(OC[C@@H]1[C@@H](OP(O)(O)=O)[C@@H](O)[C@H](N2C=NC3=C(N)N=CN=C32)O1)=O)=O)([C@@H](O)C(NCCC(NCCSC(C(CC=C)C(O)=O)=O)=O)=O)C

Genes, in cluster order
- allA (ADG39431.1): AllA. predicted role: biosynthetic, additional; domain order PKS_AT - PP-binding
- allK (ADG39432.1): AllK. predicted role: biosynthetic, additional; domain order PKS_KS(Modular-KS)
- allR (ADG39433.1): AllR. predicted role: biosynthetic, additional; domain order PKS_ER
- allD (ADG39434.1): AllD. predicted role: biosynthetic, additional; domains Acyl-CoA_dh_N, Acyl-CoA_dh_M, Acyl-CoA_dh_1
- allM (ADG39435.1): AllM. predicted role: biosynthetic, additional
- allN (ADG39436.1): AllN. predicted role: regulatory
- allP (ADG39437.1): AllP. predicted role: biosynthetic, additional; domains p450
- allO (ADG39438.1): AllO. predicted role: biosynthetic, additional; domains Acyl-CoA_dh_N, Acyl-CoA_dh_1
- allS (ADG39439.1): AllS. predicted role: biosynthetic, additional; domain order PKS_KR
- fkbG (ADG39440.1): FkbG. predicted role: biosynthetic, additional; domains Methyltransf_3, PCMT

References: PMID 20194504